# chloroperoxidase precursor (cpo, PA2717)

Organism: Pseudomonas aeruginosa PAO1
Location: Cytoplasmic
General function: metabolic process
Specific function: chloride peroxidase activity